# ssc-miR-196a

Organism: Sus scrofa
Source: miRTarBase
Content: experimentally tested microRNA to target interactions; genes are those of the organism named

Repressed targets with strong evidence (1):
- SOCS4 (suppressor of cytokine signaling 4): Luciferase reporter assay, qRT-PCR; PMID 32980994
